Automatic matches of the figure's words to Homo sapiens gene names (unchecked): SMAD2, SMAD3, SMAD4, TGFA, EGF, EGFR, MTOR, FGF2, SHH, GFAP, OLIG2

Caption: Signals shared after brain injury and in the NSC niche. (a) Mature astrocytes in the healthy brain parenchyma are polarized towards (and make contact with) the basement membrane (BM) surrounding blood vessels and do not divide. (b) Loss of signalling from the BM as seen after brain injury leads to reactive astrogliosis, including loss of the polarized expression of endfeet proteins, hypertrophy and upregulation of intermediate filaments (IMFs), and secretion of chondroitin sulfate proteoglycans (CSPGs). Secretion of CSPGs is triggered by fibrinogen, which activates transforming growth factor beta (TGFβ) signalling. This pathway also promotes upregulation of glial fibrillary acidic protein (GFAP), which may inhibit axonal regeneration. (c) Signals triggering astrocyte proliferation after injury are fibroblast growth factor (FGF), epidermal growth factor (EGF) and transforming growth factor alpha (TGFα), which act via the mitogen-activated protein kinase (MAPK) or the mammalian target of rapamycin (mTOR) pathway. The latter is also activated by purinergic signalling following the release of ATP after brain injury. Proliferating reactive astrocytes do not generate other glia or neurons in vivo. However, exposure to further EGF and FGF2 signalling in vitro confers the capacity to generate neurons, astrocytes and oligodendrocytes in vitro. (d) These factors, as well as vascular endothelial growth factor (VEGF) and sonic hedgehog (SHH), are also active in the adult neurogenic niches, like the SVZ, in vivo, where they also promote proliferation of neural stem and progenitor cells. EGFR, EGF receptor; ET1, endothelin 1; ETR, ET receptor; FGFR, FGF receptor; OLIG2, oligodendrocyte transcription factor 2; TGFβR, TGFβ receptor; VEGFR, VEGF receptor. Reprinted by permission from Robel et al. []. (Copyright 2011 Macmillan Publishers Ltd).
Paper: Intertwining extracellular nucleotides and their receptors with Ca2+ in determining adult neural stem cell survival, proliferation and final fate. Davide Lecca, et al. Philos Trans R Soc Lond B Biol Sci. 2016 Aug 5;371(1700):20150433. PMC4938032, Figure 3
Pathway figure: Signals shared after brain injury and in the NSC niche
